Reaction: H2O + 5'-L-Isoleucyl-gemcitabine <-> L-Isoleucine + Gemcitabine (SABIO-RK)

Sus scrofa: carboxylesterase (EC 3.1.1.1), Q29550. Source: Nucleoside ester prodrug substrate specificity of liver carboxylesterase (PMID 16223870).
  5'-L-Isoleucyl-gemcitabine + H2O => L-Isoleucine + Gemcitabine; tissue liver; pH 7.4, 37 °C; Vmax 1.5e-06 ± 0 mol s^-1 g^-1, Km(5'-L-Isoleucyl-gemcitabine) 0.00085 ± 5e-05 M, kcat/Km(5'-L-Isoleucyl-gemcitabine) 38.33 M^-1 s^-1, kcat 0.03333 ± 0 s^-1, concentration(5'-L-Isoleucyl-gemcitabine) 7.8e-05 to 0.005 M, concentration(unknown compound) 0.044 mg/ml